Organism: Escherichia coli K-12 MG1655
EC: 2.7.11.1
General function: protein phosphorylation
Specific function: A protein kinase that (auto)phosphorylates on Ser and Thr residues (PubMed:17302814). Probably acts to suppress the effects of stress linked to accumulation of reactive oxygen species. Protects cells from stress by antagonizing the MazE-MazF TA module, probably indirectly as it has not been seen to phosphorylate MazE, MazF or MazG (PubMed:23416055). Probably involved in the extracytoplasmic stress response (PubMed:9159398).

## Reactions
a [protein]-(L-serine/L-threonine) + Adenosine triphosphate => a [protein]-(L-serine/L-threonine) phosphate + Adenosine diphosphate + Hydrogen ion + ADP

## Metabolites
Adenosine triphosphate; ADP; Hydrogen ion

## Gene Ontology
Function: cytoplasm; protein phosphorylation; protein serine/threonine kinase activity

Protein: Stress response kinase A (srkA, b3859, UniProt P0C0K3)